Pathway: 7-cyano-7-deazaguanine biosynthesis
Organism: Azoarcus olearius

Class: Purine metabolism

Member: 7-cyano-7-deazaguanine synthase, gene queC (azo0413), UniProt A1K2H5, EC 6.3.4.20
  7-carboxy-7-carbaguanine + NH4(+) + 2 ATP => 7-cyano-7-carbaguanine + 2 AMP + 2 diphosphate + 2 H(+) [RHEA:27982]
  7-carboxy-7-carbaguanine + ATP + H(+) => 7-carboxyadenylyl-7-carbaguanine + diphosphate [RHEA:85175]
  7-carboxyadenylyl-7-carbaguanine + NH4(+) => 7-amido-7-carbaguanine + AMP + 2 H(+) [RHEA:85179]
  7-amido-7-carbaguanine + ATP => 7-iminomethyladenylyl-7-carbaguanine + diphosphate [RHEA:85183]
  7-iminomethyladenylyl-7-carbaguanine => 7-cyano-7-carbaguanine + AMP + H(+) [RHEA:85187]
  Cofactors: Zn(2+)
  Evidence for the pathway: by sequence model
